IFT20: innate immunity interactions
Curated in InnateDB. Organism: Homo sapiens.

- IFT20 interacts with KXD1 (physical association). pull down, T cell, embryonic kidney cell line, PMID 16189514; affinity chromatography technology, PMID 16189514